An enzyme

Reaction
* geranyl diphosphate = (Z)-beta-ocimene + diphosphate

Reactions in KEGG
* Geranyl diphosphate <=> (Z)-beta-Ocimene + Diphosphate (R13312)

Substrates
* geranyl diphosphate

Products
* (Z)-beta-ocimene; diphosphate

Name of this enzyme: (Z)-beta-ocimene synthase
EC 4.2.3.228
Class: Lyases > Carbon-oxygen lyases > Acting on phosphates
Systematic name: geranyl diphosphate diphosphate lyase [(Z)-beta-ocimene-forming]
Also called: CsTPS13PK (gene name)

Comment
* The enzyme occurs in flowers (pistillate inflorescences) of Cannabis sativa. The enzyme encoded by CsTPS13PK produces 94% (Z)-beta-ocimene from geranyl diphosphate. cf. EC 4.2.3.106, (E)-beta-ocimene synthase.

Orthologs
* (Z)-beta-ocimene synthase (TPS13, K27620)

History
* EC 4.2.3.228 created 2024

References
* Booth JK et al. Terpene synthases from Cannabis sativa. PLoS One 12:e0173911 (2017) PMID:28355238
